Glycan: (Gal)3 (LFuc)1 (Man)1 (Ino-P)1
KEGG glycan G11480

Properties:
* Mass: 794.7 (Ino-P)
* Composition: (Gal)3 (LFuc)1 (Man)1 (Ino-P)1

Cross-references:
* GlyTouCan: G66349SZ
* JCGGDB: JCGG-STR015584

References:
* Loureiro y Penha CV et al. Characterization of novel structures of mannosylinositolphosphorylceramides from the yeast forms of Sporothrix schenckii. Eur J Biochem 268:4243-50 (2001) PMID:11488918
